(R)-2-hydroperoxy-(9Z,12Z,15Z)-octadecatrienoate + AH2 = (R)-2-hydroxy-(9Z,12Z,15Z)-octadecatrienoate + A + H2O
Rhea reaction RHEA:15693

Left side:
- (R)-2-hydroperoxy-(9Z,12Z,15Z)-octadecatrienoate [(R)-2-hydroperoxy-α-linolenate]: CHEBI:76161; formula C18H29O4, charge -1; SMILES CC/C=C\C/C=C\C/C=C\CCCCCC[C@@H](OO)C(=O)[O-]
- AH2 [hydrogen donor]: CHEBI:17499; formula H2R, charge 0; SMILES [H]*[H]
Right side:
- (R)-2-hydroxy-(9Z,12Z,15Z)-octadecatrienoate [(R)-2-hydroxy-α-linolenate]: CHEBI:76150; formula C18H29O3, charge -1; SMILES CC/C=C\C/C=C\C/C=C\CCCCCC[C@@H](O)C(=O)[O-]
- A [hydrogen acceptor]: CHEBI:13193; formula R, charge 0; SMILES *
- H2O [water]: CHEBI:15377; formula H2O, charge 0; SMILES O
Reaction SMILES (left to right): CC/C=C\C/C=C\C/C=C\CCCCCC[C@@H](OO)C(=O)[O-].[H]*[H]>>CC/C=C\C/C=C\C/C=C\CCCCCC[C@@H](O)C(=O)[O-].*.[H]O[H]
Status: approved, chemically balanced.

Literature: PMID:10455113, PMID:12432929
